dehydroabietic acid biosynthesis

Source: MetaCyc pathway diagram

Processes:
1. GGPP => (+)-copalyl diphosphate
   catalysed by: (13E)-labda-7,13-dien-15-ol synthase [multifunctional]; copalyl diphosphate synthase; levopimaradiene/abietadiene synthase; abietadiene synthase; chloroplastic isopimara-7,15-diene synthase [plastid]; multiradiene synthase / ent-copalyl diphosphate synthase
2. (+)-copalyl diphosphate => diphosphate + abieta-7,13-diene
   catalysed by: levopimaradiene/abietadiene synthase; abietadiene synthase
3. abieta-7,13-diene + A => A(H2) + abietatriene
4. NADPH + O2 + abietatriene + H+ => NADP+ + dehydroabietadienol + H2O
5. NADPH + O2 + dehydroabietadienol + H+ => NADP+ + dehydroabietadiene-diol + H2O
   catalysed by: PtAO
6. dehydroabietadiene-diol => H2O + dehydroabietadienal
7. O2 + dehydroabietadienal + NADPH => NADP+ + dehydroabietate + H2O
   catalysed by: PtAO

Identifier: PWY-5421
